Curated chemical-gene interactions, Comparative Toxicogenomics Database
Organism: Mus musculus

Effects on cell and tissue processes:
- the compound affects regulation of neuronal signal transduction, in Embryo, Mammalian, Nose, Neurons, Cells, Cultured (PMID 26934298)

Compound: GSK 4716 (MeSH C545235)
